# XAC1548 regulon

Organism: Stenotrophomonas maltophilia K279a
Source: RegPrecise 3
Regulator type: Transcription factor
Size: 4 genes in 2 operons
Method: comparative genomics reconstruction; positions are relative to the first gene's start codon

Regulated operons:
Operon XAC0231
  Site: TGGTGTACTACCTTACTACCACACCA at -55 (score 5.5)
  XAC0231 (Smlt0201): hypothetical protein
Operon XAC1548-XAC1547-XAC1546
  Site: CGGTGTTATAGTTGCATACAACACCA at -288 (score 6.5)
  XAC1548 (Smlt3185): Transcriptional regulator, GntR family
  XAC1547 (Smlt3186): ABC transporter, ATP-binding protein
  XAC1546 (Smlt3187): ABC transporter, permease protein

Biological process: Multidrug resistance; Multidrug efflux
Regulator family: GntR/Others
Regulator locus tag: Smlt3185
Regulog: XAC1548 - Xanthomonadales
